Regulated entity: CORO1B
Type: protein
Organism: Homo sapiens
Identifier: Q9BR76
Protein name: Coronin-1B

Curated causal relations that act on it:
- SSH1 (Protein phosphatase Slingshot homolog 1) up-regulates the activity of CORO1B by dephosphorylation at Ser2 (sFRKVVRQ).
  Evidence (PMID 17350576; Homo sapiens): Coronin 1B inhibits filament nucleation by Arp2/3 complex and this inhibition is attenuated by phosphorylation of Coronin 1B at Serine 2, a site targeted by SSH1L. Coronin 1B also directs SSH1L to lamellipodia where SSH1L likely regulates Cofilin activity via dephosphorylation
- SSH1 (Protein phosphatase Slingshot homolog 1) up-regulates CORO1B by dephosphorylation at Ser2 (sFRKVVRQ).
  Evidence (PMID 17350576; Homo sapiens): Coronin 1b inhibits filament nucleation by arp2/3 complex and this inhibition is attenuated by phosphorylation of coronin 1b at serine 2, a site targeted by ssh1l.
- ANKRD11 (Ankyrin repeat domain-containing protein 11) increases the expression of CORO1B by transcriptional regulation.
  Evidence (PMID 29274743; Mus musculus, brain): Neurite growth-related genes such as Trkb, Bdnf, Gap43, Coronin 1B, and Rab13 are downregulated in ANKRD11-deficient neurons.
- PRKCA (Protein kinase C alpha type) down-regulates CORO1B by phosphorylation at Ser2 (sFRKVVRQ).
  Evidence (PMID 16027158; Homo sapiens): We have identified serine 2 (ser-2) on coronin 1b as the major residue phosphorylated by pkc in vivo.In this work, we show that coronin 1b interacts in vivo with the arp2/3 complex and that this interaction is inhibited by pkc phosphorylation.